Renz2021 - Collection of 33 SBML L3V1 (FBC Version 2) models of Staphylococcus aureus by the Path2Models project 2013 (BioModels MODEL2007150002)

Staphylococcus aureus is a high-priority pathogen causing severe infections with high morbidity and mortality worldwide. Many S. aureus strains are methicillin-resistant (MRSA) or even multi-drug resistant. It is one of the most successful and prominent modern pathogens. An effective fight against S. aureus infections requires novel targets for antimicrobial and antistaphylococcal therapies. Recent advances in whole-genome sequencing and high-throughput techniques facilitate the generation of genome-scale metabolic models (GEMs). Among the multiple applications of GEMs is drug-targeting in pathogens. Hence, comprehensive and predictive metabolic reconstructions of S. aureus could facilitate the identification of novel targets for antimicrobial therapies. This review aims at giving an overview of all available GEMs of multiple S. aureus strains. We downloaded all 114 available GEMs of S. aureus for further analysis. The scope of each model was evaluated, including the number of reactions, metabolites, and genes.Furthermore, all models were quality-controlled using Mᴇᴍᴏᴛᴇ, an open-source application with standardized metabolic tests. Growth capabilities and model similarities were examined. This review should lead as a guide for choosing the appropriate GEM for a given research question. With the information about the availability, the format, and the strengths and potentials of each model, one can either choose an existing model or combine several models to create models with even higher predictive values. This facilitates model-driven discoveries of novel antimicrobial targets to fight multi-drug resistant S. aureus strains.
Publication: Curating and Comparing 114 Strain-Specific Genome-Scale Metabolic Models of Staphylococcus aureus | Alina Renz, Andreas Dräger | Preprints , 4/ 2021 , DOI: 10.20944/preprints202104.0244.v1 | 1 Computational Systems Biology of Infections and Antimicrobial-Resistant Pathogens, Institute for Bioinformatics and Medical Informatics (IBMI), University of Tübingen, 72076 Tübingen, Germany 2 Department of Computer Science, University of Tübingen, 72076 Tübingen, Germany 3 Cluster of Excellence ‘Controlling Microbes to Fight Infections,’ University of Tübingen, 72076 Tübingen, Germany 4 German Center for Infection Research (DZIF), Partner site Tübingen, 72076 Tübingen, Germany | Staphylococcus aureus is a high-priority pathogen causing severe infections with high morbidity and mortality worldwide. Many S. aureus strains are methicillin-resistant (MRSA) or even multi-drug resistant. It is one of the most successful and prominent modern pathogens. An effective fight against S. aureus infections requires novel targets for antimicrobial and antistaphylococcal therapies. Recent advances in whole-genome sequencing and high-throughput techniques facilitate the generation of genome-scale metabolic models (GEMs). Among the multiple applications of GEMs is drug-targeting in pathogens. Hence, comprehensive and predictive metabolic reconstructions of S. aureus could facilitate the identification of novel targets for antimicrobial therapies. This review aims at giving an overview of all available GEMs of multiple S. aureus strains. We downloaded all 114 available GEMs of S. aureus for further analysis. The scope of each model was evaluated, including the number of reactions, metabolites, and genes.Furthermore, all models were quality-controlled using Mᴇᴍᴏᴛᴇ, an open-source application with standardized metabolic tests. Growth capabilities and model similarities were examined. This review should lead as a guide for choosing the appropriate GEM for a given research question. With the information about the availability, the format, and the strengths and potentials of each model, one can either choose an existing model or combine several models to create models with even higher predictive values. This facilitates model-driven discoveries of novel antimicrobial targets to fight multi-drug resistant S. aureus strains.

Format: COMBINE archive (0.1)